D-tagatose 6-phosphate degradation in Streptococcus pyogenes serotype M49 (strain NZ131)

Class: Carbohydrate metabolism

Sub-pathway: D-glyceraldehyde 3-phosphate and glycerone phosphate from D-tagatose 6-phosphate
Step 1 of 2: Tagatose-6-phosphate kinase, gene lacC (Spy49_1588c), UniProt B5XII4, EC 2.7.1.144
  D-tagatofuranose 6-phosphate + ATP = D-tagatofuranose 1,6-bisphosphate + ADP + H(+) [RHEA:12420]
  Evidence for the pathway: by sequence model
